Relations of Homo sapiens RGS20 in Comparative Toxicogenomics Database, through Pathway Commons
This database curates links between chemicals and genes. Its gene-to-gene pairs are inferred by rule, often only because both genes are linked to the same chemical, so the cited papers may not show a direct effect.

RGS20 has its expression controlled by NOG [PMID 27188386].
RGS20 has its state changed by AQP7 [PMID 11972053, 32406909]; AQP9 [PMID 11972053, 19341753, 32406909]; AS3MT [PMID 28537708, 32406909]; CTSL [PMID 23968587, 32406909]; GSTO1 [PMID 16930657, 32406909]; PNP [PMID 12928150, 19248796, 32406909]; SLCO1B1 [PMID 16479312, 32406909].
RGS20 is affected by (-)-demecolcine [PMID 23649840]; 2,3,7,8-tetrachlorodibenzodioxine [PMID 20106945, 21632981, 32109520]; 5-aza-2'-deoxycytidine [PMID 23300844]; Lactic Acid [PMID 30851411]; N(alpha)-methyl-L-tryptophan [PMID 31054353]; S-(1,2-dichlorovinyl)-L-cysteine [PMID 35811015]; Zinc deficiency [PMID 18593933]; aflatoxin B1 [PMID 20106945, 21632981, 21641981, 22100608]; all-trans-retinoic acid [PMID 23724009, 33167477]; arsenite(3-) [PMID 23974009, 32406909]; benzo[a]pyrene [PMID 20106945, 21632981, 21871943, 22316170, 30157460, 32234424]; beta-naphthoflavone [PMID 19737606]; bisphenol A [PMID 31601247]; butan-1-ol [PMID 29432896]; cadmium atom [PMID 21172416, 35301059]; cisplatin [PMID 23300844]; copper(II) sulfate [PMID 19549813]; cyclosporin A [PMID 21632981, 25562108]; cytarabine [PMID 21198554]; diquat [PMID 21172416]; disodium selenite [PMID 18175754]; dorsomorphin [PMID 27188386]; entinostat [PMID 26272509, 27188386]; ethanol [PMID 29432896]; formaldehyde [PMID 23649840].
RGS20 is affected by fulvestrant [PMID 31601247]; gallic acid [PMID 34408198]; isobutanol [PMID 29432896]; lipopolysaccharide [PMID 35811015]; methyl methanesulfonate [PMID 23649840]; nickel atom [PMID 25583101]; phenylmercury acetate [PMID 26272509, 27188386]; quercetin [PMID 21632981]; silicon dioxide [PMID 25351596, 25895662]; sodium arsenite [PMID 29301061]; temozolomide [PMID 31758290]; urethane [PMID 28818685]; valproic acid [PMID 28001369, 29154799].
RGS20 is in a complex with G3BP1.